# C5a-C5a:C6a+*-*+S2a:C1b+O5a-C1b+O5a
KEGG reaction class RC02833 (atom-type changes at the reaction centre, the different atoms and the matched atoms)

[Substrate-product pairs]
2-Oxoglutarate / Succinyl-CoA
4-Methyl-2-oxopentanoate / 3-Methylbutanoyl-CoA
4-Methyl-2-oxopentanoate / [Dihydrolipoyllysine-residue (2-methylpropanoyl)transferase] S-(3-methylbutanoyl)dihydrolipoyllysine
2-Oxoadipate / [Dihydrolipoyllysine-residue succinyltransferase] S-glutaryldihydrolipoyllysine
2-Oxoadipate / Glutaryl-CoA
2-Oxoglutarate / [Dihydrolipoyllysine-residue succinyltransferase] S-succinyldihydrolipoyllysine
Propanoyl-CoA / 2-Oxobutanoate

[Reactions]
2 Reduced ferredoxin + Succinyl-CoA + CO2 + 2 H+ <=> 2 Oxidized ferredoxin + 2-Oxoglutarate + CoA (R01197)
2-Oxoglutarate + CoA + NADP+ <=> Succinyl-CoA + CO2 + NADPH + H+ (R00265)
4-Methyl-2-oxopentanoate + CoA + 2 Oxidized ferredoxin <=> 3-Methylbutanoyl-CoA + CO2 + 2 Reduced ferredoxin + H+ (R08566)
4-Methyl-2-oxopentanoate + CoA + NAD+ <=> 3-Methylbutanoyl-CoA + CO2 + NADH + H+ (R01651)
4-Methyl-2-oxopentanoate + Enzyme N6-(lipoyl)lysine <=> [Dihydrolipoyllysine-residue (2-methylpropanoyl)transferase] S-(3-methylbutanoyl)dihydrolipoyllysine + CO2 (R01702)
2-Oxoadipate + Enzyme N6-(lipoyl)lysine <=> [Dihydrolipoyllysine-residue succinyltransferase] S-glutaryldihydrolipoyllysine + CO2 (R01940)
2-Oxoglutarate + CoA + NAD+ <=> Succinyl-CoA + CO2 + NADH + H+ (R08549)
2-Oxoadipate + CoA + NAD+ <=> Glutaryl-CoA + CO2 + NADH + H+ (R01933)
2-Oxoglutarate + Enzyme N6-(lipoyl)lysine <=> [Dihydrolipoyllysine-residue succinyltransferase] S-succinyldihydrolipoyllysine + CO2 (R01700)
2 Oxidized ferredoxin + 2-Oxobutanoate + CoA <=> 2 Reduced ferredoxin + Propanoyl-CoA + CO2 + 2 H+ (R01199)
2-Oxobutanoate + CoA <=> Propanoyl-CoA + Formate (R06987)

[Pathways]
Citrate cycle (TCA cycle) (rn00020)
Valine, leucine and isoleucine degradation (rn00280)
Tryptophan metabolism (rn00380)
Propanoate metabolism (rn00640)
Other carbon fixation pathways (rn00720)
Metabolic pathways (rn01100)
Biosynthesis of secondary metabolites (rn01110)
Microbial metabolism in diverse environments (rn01120)
Carbon metabolism (rn01200)
2-Oxocarboxylic acid metabolism (rn01210)

[Orthologs]
2-oxoglutarate dehydrogenase E1 component [EC:1.2.4.2] (K00164)
2-oxoisovalerate dehydrogenase E1 component subunit alpha [EC:1.2.4.4] (K00166)
2-oxoisovalerate dehydrogenase E1 component subunit beta [EC:1.2.4.4] (K00167)
pyruvate ferredoxin oxidoreductase alpha subunit [EC:1.2.7.1] (K00169)
pyruvate ferredoxin oxidoreductase beta subunit [EC:1.2.7.1] (K00170)
pyruvate ferredoxin oxidoreductase delta subunit [EC:1.2.7.1] (K00171)
pyruvate ferredoxin oxidoreductase gamma subunit [EC:1.2.7.1] (K00172)
2-oxoglutarate/2-oxoacid ferredoxin oxidoreductase subunit alpha [EC:1.2.7.3 1.2.7.11] (K00174)
2-oxoglutarate/2-oxoacid ferredoxin oxidoreductase subunit beta [EC:1.2.7.3 1.2.7.11] (K00175)
2-oxoglutarate ferredoxin oxidoreductase subunit delta [EC:1.2.7.3] (K00176)
2-oxoglutarate ferredoxin oxidoreductase subunit gamma [EC:1.2.7.3] (K00177)
2-oxoisovalerate ferredoxin oxidoreductase alpha subunit [EC:1.2.7.7] (K00186)
2-oxoisovalerate ferredoxin oxidoreductase beta subunit [EC:1.2.7.7] (K00187)
2-oxoisovalerate ferredoxin oxidoreductase delta subunit [EC:1.2.7.7] (K00188)
2-oxoisovalerate/pyruvate ferredoxin oxidoreductase gamma subunit [EC:1.2.7.7 1.2.7.1] (K00189)
dihydrolipoyl dehydrogenase [EC:1.8.1.4] (K00382)
formate C-acetyltransferase [EC:2.3.1.54] (K00656)
2-oxoglutarate dehydrogenase E2 component (dihydrolipoamide succinyltransferase) [EC:2.3.1.61] (K00658)
multifunctional 2-oxoglutarate metabolism enzyme [EC:2.2.1.5 4.1.1.71 1.2.4.2 2.3.1.61] (K01616)
2-oxoisovalerate dehydrogenase E1 component [EC:1.2.4.4] (K11381)
2-oxoadipate dehydrogenase E1 component [EC:1.2.4.-] (K15791)
